Relations of Homo sapiens TRPC4AP in Comparative Toxicogenomics Database, through Pathway Commons
Gene-to-gene relations here were derived automatically, often by joining two papers through a shared chemical. They need not mean that one gene acts on the other.

TRPC4AP has its expression controlled by INS [PMID 28628672].
TRPC4AP is affected by (-)-epigallocatechin 3-gallate [PMID 22079256]; 3-isobutyl-1-methyl-7H-xanthine [PMID 28628672]; Aflatoxin B2 alpha [PMID 30157460]; CGP 52608 [PMID 28238834]; N(alpha)-methyl-L-tryptophan [PMID 31054353]; aflatoxin B1 [PMID 30157460]; all-trans-retinoic acid [PMID 33167477]; benzo[a]pyrene [PMID 27901495, 30157460]; bisphenol A [PMID 31601247]; bisphenol F [PMID 28628672]; dexamethasone [PMID 28628672]; disodium selenite [PMID 18175754]; fulvestrant [PMID 31601247]; indometacin [PMID 28628672]; ozone [PMID 35430440]; potassium chromate [PMID 22079256]; temozolomide [PMID 31758290].
TRPC4AP is in a complex with RORA.